Pathway figure: Downstream signaling of the IGF-1R
Paper: Clinical development of insulin-like growth factor receptor—1 (IGF-1R) inhibitors: At the crossroad?. Andrea Gombos, et al. Invest New Drugs. 2012 Dec;30(6):2433-2442. PMC3484277, F1
Text mining of the figure suggests these Homo sapiens genes: GRB2, IRS1, PTEN, TSC2, RHEB, MTOR, IGF2, IGF1

Caption: Downstream signaling of the IGF-1R. IGF-1R is a transmembrane tyrosine-kinase receptor, binding either IGF1 or IGF2. Ligand binding leads to IRS phosphorylation and recruitment of regulatory (p85) and catalytic (p110) subunits of PI3K and subsequently Akt phosphorylation on threonine 308. Serine 473 of Akt is phohoshorylated by mTORC2 complex also activated by IGF-1R by an unknown mechanism. Akt promotes cell survival by multiple mechanisms, inhibiting apoptosis and inducing expression of prosurvival genes. The other parallel pathway, related to IGF-1R by IRS or Shc proteins is the RAS-RAF-MAPK and JNK, resulting in cell proliferation. Negative regulation by mTORC1, S6K, JNK and ERKs induces IRS1 degradation. ( AKT—protein kinase ; ERK—extracellular-signal-regulated kinase; MAPK—mitogen activated protein kinase; Grb2—growth factor receptor-bound protein 2; IGF-1R—insulin-like growth factor 1 receptor; GSK3—glycogen synthase kinase 3; IRS 1—insulin-like receptror substrate 1; MEK—mitogen-activated protein kinase; mTOR—mammalian target of rapamycin, PI3K—phosphatidylinositol 3-kinase; PIP2—phosphatidylinositol 4,5-biphosphate; PIP3—phosphatidylinositol 3,4,5 triphosphate; PTEN—phosphatase and tensin homolog; RHEB—Ras homolog enriched in brain; S6K—S6 kinase; SOS—son of sevenless; TSC2—tuberous sclerosis complex 2)
